Triosephosphate isomerase (gene TPIA, UniProt Q4L4K5, HMDBP13307); also called TIM, TPI, Triose-phosphate isomerase

Organism: Staphylococcus haemolyticus JCSC1435
EC: 5.3.1.1
Specific function: Involved in the gluconeogenesis. Catalyzes stereospecifically the conversion of dihydroxyacetone phosphate (DHAP) to D-glyceraldehyde-3-phosphate (G3P).
Domains: TIM (PF00121)

Reactions
Glyceraldehyde 3-phosphate = Dihydroxyacetone phosphate (experimental data; R01015)

Pathways
Biosynthesis of amino acids (map01230); Biosynthesis of secondary metabolites (map01110); Carbon metabolism (map01200); Fructose and mannose metabolism (map00051); gluconeogenesis; glycolysis; Glycolysis / Gluconeogenesis (map00010); Inositol phosphate metabolism (map00562); Microbial metabolism in diverse environments (map01120)

Gene Ontology
Biological process: glycolysis; gluconeogenesis
Cellular component: cytoplasm
Molecular function: triose-phosphate isomerase activity

References
PMID 16237012